Caption: Involvement of MAPKs in processes that lead to Parkinson’s disease pathology. Different stimuli (stress stimuli, growth factors, cytokines, mitogens, pathogens, toxins) induce activation of MAPK pathways including activation of MAPKKK and MAPKK followed by phosphorylation of downstream targets such as JNKs, p38 MAPKs, and ERK1/2. JNKs and p38 MAPKs are grouped together due to their involvement in the “death pathway” (marked in red) while ERK1/2 is believed to promote cell growth and differentiation (marked in green). Activation of JNKs and p38 MAPKs promote oxidative stress and apoptosis, which are main contributors to PD pathogenesis. Oxidative stress may also cause microglial activation and chronic inflammation, which are toxic for brain cells and leads to PD pathology. In addition, ERK1/2 contribute to apoptosis of brain cells through the activation of NFAT and p53 and to neuronal inflammation through the activation of STATs. Both ERK1/2 and JNKs activate mTOR signaling, which promotes neurodegeneration such as that observed in PD.
Paper: Role of Mitogen Activated Protein Kinase Signaling in Parkinson’s Disease. Anastasiia Bohush, et al. Int J Mol Sci. 2018 Oct;19(10):2973. PMC6213537, F2
Pathway figure: Involvement of MAPKs in processes that lead to Parkinson’s disease pathology
